Pathway figure: Increased IFNB enhanceosome components in lupus B cells
Paper: Autoreactive B Cells in SLE, Villains or Innocent Bystanders?. Jennie A. Hamilton, et al. Immunol Rev. ;292(1):120-138. PMC6935412, Figure 3
Automatic matches of the figure's words to Homo sapiens gene names (unchecked): TLR3, TLR9, TLR7, BCR, MYD88, CGAS, IRF7, IRF3, STAT2, STAT1, IFNAR1, IFNAR2

Caption: Increased IFNβ enhanceosome components in lupus B cells. A. Uncleared ACs or AC-autoantibody immune complexes with DNA- or RNA-containing proteins signals BCR and the TLR3, 7, 9 endosome in B cells. Both IRF3 and IRF7 are critical for type I IFN induction and amplification following TLR signaling. Alternatively, defects in clearance of endogenous DNA/RNA could activate cytosolic sensors through the cGAS/STING pathway. This all leads to increased NF-kB, IRF7 and IRF3 which are important co-factors for the IFNβ enhanceosome. The IFNβ promoter contains four positive regulatory domains (PRD I-IV), which are occupied by overlapping transcription factor complexes. IRF3 and IRF7 bind PRDI and III; the AP-1 heterodimer of ATF-2 and c-Jun binds PRDIV; and the NF-κB p50-RelA heterodimer binds PRDII. Polymorphisms in IFNβ enhanceosome genes and aberrant induction of nucleic acid sensing pathways may contribute to elevated IFNβ expression, which leads to production of other IFN subtypes and amplification of nucleic acid sensing responses. B. Increased expression of IFNβ enhanceosome components in lupus B cells. Super-Resolution Structured Illumination Microscopy (SIM) imaging analysis showing the colocalization of NF-ĸB p65 and IRF7 in DAPIdim open chromatin region in B cells derived from lupus prone BXD2 mice but not normal B6 mice. As SLE B cells express endogenous IFNβ, these results suggest there is increased stimulation of the IFNβ enhanceosome.
